EC 1.1.1.270: 3beta-hydroxysteroid 3-dehydrogenase

Other names: 3-keto-steroid reductase; 3-KSR
Class: Oxidoreductases (EC 1.-.-.-) > Acting on the CH-OH group of donors (EC 1.1.-.-) > With NAD(+) or NADP(+) as acceptor (EC 1.1.1.-)
Reaction catalysed:
- a 3beta-hydroxysteroid + NADP(+) = a 3-oxosteroid + NADPH + H(+)
Rhea reactions: 4alpha-methyl-5alpha-cholest-7-en-3beta-ol + NADP(+) = 4alpha-methyl-5alpha-cholest-7-en-3-one + NADPH + H(+) (RHEA:18409); a 3beta-hydroxysteroid + NADP(+) = a 3-oxosteroid + NADPH + H(+) (RHEA:34787); 3-dehydro-4alpha-methylzymosterol + NADPH + H(+) = 4alpha-methylzymosterol + NADP(+) (RHEA:36379)
Comments:
- The enzyme acts on multiple 3beta-hydroxysteroids.
- Participates in the biosynthesis of zemosterol and cholesterol, where it catalyzes the reaction in the opposite direction to that shown.
- The mammalian enzyme is bifunctional and also catalyzes EC 1.1.1.62.
Pathways recorded on its proteins:
- Steroid metabolism (13)
- Steroid biosynthesis; zymosterol biosynthesis; zymosterol from lanosterol (12)
- Steroid biosynthesis; estrogen biosynthesis (7)
- Steroid hormone biosynthesis (5)
- Steroid metabolism; ergosterol biosynthesis (1)
- Steroid biosynthesis; sterol biosynthesis (1)

Swiss-Prot proteins (30 in 20 organisms):
- Bos taurus (Bovine): DHRS11 (Q3ZBV9)
- Candida albicans (Yeast): ERG27 (Q874K0)
- Candida albicans (strain SC5314 / ATCC MYA-2876) (Yeast): ERG27 (Q5A888)
- Candida glabrata (strain ATCC 2001 / BCRC 20586 / JCM 3761 / NBRC 0622 / NRRL Y-65 / CBS 138) (Yeast) (Nakaseomyces glabratus): ERG27 (Q6FIV3)
- Debaryomyces hansenii (strain ATCC 36239 / CBS 767 / BCRC 21394 / JCM 1990 / NBRC 0083 / IGC 2968) (Yeast) (Torulaspora hansenii): ERG27 (Q6BNP0)
- Eremothecium gossypii (strain ATCC 10895 / CBS 109.51 / FGSC 9923 / NRRL Y-1056) (Yeast) (Ashbya gossypii): ERG27 (Q74ZZ0)
- Gallus gallus (Chicken): DHRS11 (Q71R50)
- Homo sapiens (Human): HSD3B1 (P14060), AKR1C1 (Q04828), HSD17B7 (P56937), DHRS11 (Q6UWP2)
- Kluyveromyces lactis (strain ATCC 8585 / CBS 2359 / DSM 70799 / NBRC 1267 / NRRL Y-1140 / WM37) (Yeast) (Candida sphaerica): ERG27 (Q6CJC2)
- Macaca fascicularis (Crab-eating macaque) (Cynomolgus monkey): AKR1C1 (Q95JH7)
- Macaca fuscata fuscata (Japanese macaque): AKR1C1 (Q95JH6)
- Macaca mulatta (Rhesus macaque): HSD3B1 (P27365)
- Mesocricetus auratus (Golden hamster): HSD3B1 (Q60555), HSD3B3 (O35296)
- Methylococcus capsulatus (strain ATCC 33009 / NCIMB 11132 / Bath): sdmB (Q60A54)
- Mus musculus (Mouse): Hsd3b1 (P24815), Hsd3b4 (Q61767), Hsd3b5 (Q61694), Hsd17b7 (O88736), Dhrs11 (Q3U0B3)
- Pongo abelii (Sumatran orangutan) (Pongo pygmaeus abelii): AKR1C1 (Q5REQ0)
- Rattus norvegicus (Rat): Hsd3b1 (P22071), Hsd3b5 (P27364), Hsd17b7 (Q62904)
- Saccharomyces cerevisiae (strain ATCC 204508 / S288c) (Baker's yeast): ERG27 (Q12452)
- Schizosaccharomyces pombe (strain 972 / ATCC 24843) (Fission yeast): erg27 (O74732)
- Yarrowia lipolytica (strain CLIB 122 / E 150) (Yeast) (Candida lipolytica): ERG27 (Q6CE88)
